Organism: Pseudomonas aeruginosa PAO1
Location: Cytoplasmic
General function: response to antibiotic, secondary metabolic process, protein phosphorylation
Specific function: transferase activity, transferring phosphorus-containing groups, phosphotransferase activity, alcohol group as acceptor

Reactions
streptomycin[periplasm] => streptomycin[cytosol]

Gene Ontology
Function: transferase activity, transferring phosphorus-containing groups; phosphotransferase activity, alcohol group as acceptor
Process: response to antibiotic; secondary metabolic process; protein phosphorylation

Protein: streptomycin 3''-phosphotransferase (str, PA1858)